Pathway figure: Lipoxygenase pathway reconstruction
Paper: Proteomic and Low-Polar Metabolite Profiling Reveal Unique Dynamics in Fatty Acid Metabolism during Flower and Berry Development of Table Grapes. Patricio Olmedo, et al. Int J Mol Sci. 2023 Oct;24(20). PMC10607693, F7

Caption: Lipoxygenase pathway reconstruction. The map shows proteins (uppercase) and metabolites (lowercase) involved in the metabolic pathway at flower stages (A) and at fruit stages (B). Relative abundance of proteins was averaged over three biological replicates (n = 3). PLA, phospholipase A; PLD, phospholipase D; 9-LOX, linoleate 9S-lipoxygenases; 13-LOX, linoleate 13S-lipoxygenases; AOS, allene oxide synthase; AOC, allene oxide cyclase; HPL, hydroperoxide lyase; OPR3, 12-oxophytodienoate reductase.
